Gstt2 (MGI:MGI:106188)
Organism: Mus musculus
Type: Gene Ontology causal activity model

Annotated activities:
- Gstt2 has glutathione transferase activity [PMID 12038961]
- Gstt2 acts causally upstream of or within cellular response to leukemia inhibitory factor [PMID 20439489]
- Gstt2 acts causally upstream of or within glutathione metabolic process [PMID 12038961]
Other statements:
- Gstt2 (located in cytosol) [PMID 8761485]
- Gstt2 (located in nucleus) [PMID 8761485]